EC 2.4.1.264: D-Man-alpha-(1->3)-D-Glc-beta-(1->4)-D-Glc-alpha-1-diphosphoundecaprenol 2-beta-glucuronosyltransferase (BRENDA)
MetaCyc pathways: acetan biosynthesis; xanthan biosynthesis

Barreras, M.; Bianchet, M.A.; Ielpi, L. Crystallization and preliminary crystallographic characterization of GumK, a membrane-associated glucuronosyltransferase from Xanthomonas campestris required for xanthan polysaccharide synthesis (2006), Acta Crystallogr. Sect. F, 62, 880-883.
Organisms: Xanthomonas campestris
Function: physiological function (the enzyme is involved in biosynthesis of the exopolysaccharide xanthan)
Crystal structure: hanging-drop vapour diffusion method, crystals of recombinant GumK, 1.9 A resolution
Cloning: expression in Escherichia coli
Application: synthesis (the enzyme is involved in biosynthesis of the industrially important exopolysaccharide xanthan)

Kim, S.Y.; Kim, J.G.; Lee, B.M.; Cho, J.Y. Mutational analysis of the gum gene cluster required for xanthan biosynthesis in Xanthomonas oryzae pv oryzae (2008), Biotechnol. Lett., 31, 265-270.
Organisms: Xanthomonas oryzae
Protein: pv. oryzae
Natural substrates and products: UDP-alpha-D-glucuronate + D-Man-alpha-(1->3)-D-Glc-beta-(1->4)-D-Glc-alpha-1-diphosphoundecaprenol -> UDP + GlcA-beta-(1->2)-D-Man-alpha-(1->3)-D-Glc-beta-(1->4)-D-Glc-alpha-1-diphosphoundecaprenol (GumK is involved in biosynthesis of the pentasaccharide repeating unit of xanthan. It is suggested that the wild-type Xanthomonas oryzae-produced xanthan is assembled by the sequential addition of UDP-glucose, UDP-glucose, GDP-mannose, UDP-glucuronic acid, and GDP-mannose onto a polyprenol phosphate carrier, by the glycosyltransferase homologues encoded by the gumD, gumM, gumH, gumK, and gumI genes, respectively)
Function: malfunction (significantly attenuated production of xanthan in knock-out mutant strain); physiological function (GumK is involved in biosynthesis of the pentasaccharide repeating unit of xanthan)
Names used: gumK

Vojnov, A.A.; Bassi, D.E.; Daniels, M.J.; Dankert, M.A. Biosynthesis of a substituted cellulose from a mutant strain of Xanthomonas campestris (2002), Carbohydr. Res., 337, 315-326.
Organisms: Xanthomonas campestris
Substrates and products: UDP-glucuronate + D-Man-alpha-(1->3)-D-Glc-beta-(1->4)-D-Glc-alpha-1-diphosphoundecaprenol -> UDP + GlcA-beta-(1-2)-D-Man-alpha-(1-3)-D-Glc-beta-(1-4)-D-Glc-alpha-1-diphosphoundecaprenol (structural analysis of the trisaccharide accumulating in mutatants with an insertion in the gumL gene)
Function: malfunction (a transposon responsible for the mutation is located within gumK gene. The Tn5 insertion mutant with a reduced slimy phenotype fails to produce the pentasaccharide repeating-unit of xanthan. Only three sugars are transferred to the prenyl phosphate intermediate. The lipid-associated saccharide is the trisaccharide reducing end of the pentasaccharide from the wild-type strain. This trisaccharide is built up from UDP-Glc and GDP-Man, and a glucose residue is at the reducing end, linked to an allylic prenol through a diphosphate bridge. the trisaccharide-PP-polyprenol is the precursor of the polymer. This new polymer, a polytrisaccharide, is detected also in vivo. A recombinant plasmid with the whole gum cluster restored the wild type phenotype)
pH optimum: 8.2 (assay at)
Temperature optimum: 20 °C (assay at)

Barreras, M.; Abdian, P.L.; Ielpi, L. Functional characterization of GumK, a membrane-associated beta-glucuronosyltransferase from Xanthomonas campestris required for xanthan polysaccharide synthesis (2004), Glycobiology, 14, 233-241.
Organisms: Xanthomonas campestris
Protein: gumK (Q8GCH2)
Natural substrates and products: UDP-glucuronate + D-Man-alpha-(1->3)-D-Glc-beta-(1->4)-D-Glc-alpha-1-diphosphoundecaprenol -> UDP + GlcA-beta-(1->2)-D-Man-alpha-(1->3)-D-Glc-beta-(1->4)-D-Glc-alpha-1-diphosphoundecaprenol (the enzyme is involved in the biosyntesis of xanthan)
Substrates and products: UDP-glucuronate + 6-O-acetyl-D-Man-alpha-(1->3)-D-Glc-beta-(1->4)-D-Glc-alpha-1-diphosphopolyisoprenol -> UDP + GlcA-beta-(1->2)-(6-O-acetyl)-D-Man-alpha-(1->3)-D-Glc-beta-(1->4)-D-Glc-alpha-1-diphosphopolyisoprenol (GumK shows diminished activity with 6-O-acetyl-D-Man-alpha-(1->3)-D-Glc-beta-(1->4)-D-Glc-alpha-1-diphosphopolyisoprenol, a putative intermediate in the synthesis of xanthan. This indicates that acetylation of the internal mannose takes place after the formation of the GumK product); UDP-glucuronate + D-Man-alpha-(1->3)-D-Glc-beta-(1->4)-D-Glc-alpha-1-diphosphopolyisoprenol -> UDP + GlcA-beta-(1->2)-D-Man-alpha-(1->3)-D-Glc-beta-(1->4)-D-Glc-alpha-1-diphosphopolyisoprenol (the enzyme does not show specificity for the lipidic portion of the acceptor. GumK shows diminished activity with 6-O-acetyl-D-Man-alpha-(1->3)-D-Glc-beta-(1->4)-D-Glc-alpha-1-diphosphopolyisoprenol, a putative intermediate in the synthesis of xanthan. This indicates that acetylation of the internal mannose takes place after the formation of the GumK product)
Localisation: membrane
Subunits: x * 44000, SDS-PAGE
Molecular weight: 44000 Da (x * 44000, SDS-PAGE)
pH optimum: 8.2 (assay at)
Temperature optimum: 20 °C (assay at)
Cloning: expression in Escherichia coli

Ielpi, L.; Couso, R.O.; Dankert, M.A. Sequential assembly and polymerization of the polyprenol-linked pentasaccharide repeating unit of the xanthan polysaccharide in Xanthomonas campestris (1993), J. Bacteriol., 175, 2490-2500.
Organisms: Xanthomonas campestris
Substrates and products: UDP-glucuronate + D-Man-alpha-(1->3)-D-Glc-beta-(1->4)-D-Glc-alpha-1-diphosphoundecaprenol -> UDP + GlcA-beta-(1->2)-D-Man-alpha-(1->3)-D-Glc-beta-(1->4)-D-Glc-alpha-1-diphosphoundecaprenol (EDTA-treated Xanthomonas campestris cells are used as both enzyme preparation and lipid-P acceptor, and UDP-Glc, GDP-Man, and UDP-glucuronic acid are used as sugar donors. A linear pentasaccharide unit is assembled on a polyprenol-P lipid carrier by the sequential addition of glucose-1-P, glucose, mannose, glucuronic acid, and mannose)

Katzen, F.; Ferreiro, D.U.; Oddo, C.G.; Ielmini, M.V.; Becker, A.; Pühler, A.; Ielpi, L. Xanthomonas campestris pv. campestris gum mutants: effects on xanthan biosynthesis and plant virulence (1998), J. Bacteriol., 180, 1607-1617.
Organisms: Xanthomonas campestris
Protein: pv. campestris
Natural substrates and products: UDP-glucuronate + D-Man-alpha-(1->3)-D-Glc-beta-(1->4)-D-Glc-alpha-1-diphosphoundecaprenol -> UDP + GlcA-beta-(1->2)-D-Man-alpha-(1->3)-D-Glc-beta-(1->4)-D-Glc-alpha-1-diphosphoundecaprenol (the enzyme is involved in biosynthesis of xanthan)
Substrates and products: UDP-glucuronate + D-Man-alpha-(1->3)-D-Glc-beta-(1->4)-D-Glc-alpha-1-diphosphoundecaprenol -> UDP + GlcA-beta-(1-2)-D-Man-alpha-(1-3)-D-Glc-beta-(1-4)-D-Glc-alpha-1-diphosphoundecaprenol
Function: malfunction (from the biochemical analysis of a defined set of Xanthomonas campestris gum mutants, experimental data are reported for assigning functions to the products of the gum genes. Inactivation of gumK completely abolishes in vitro polymer formation. Permeabilized cells are incubated with UDP-glucose, GDP-mannose, and UDP-glucuronic acid, one of them labeled in the sugar moiety. Accumulating intermediates are analysed. The gumK deletion strain produces a very low amount of polymer in vivo (polytrimer). Mutations in gumK gene has less effect on the amount of in vitro produced polysaccharide); physiological function (the enzyme is involved in biosynthesis of xanthan)
Application: synthesis (the enzyme is involved in biosynthesis of xanthan, an industrially important exopolysaccharide)
Names used: gumK

Barreras, M.; Salinas, S.R.; Abdian, P.L.; Kampel, M.A.; Ielpi, L. Structure and mechanism of GumK, a membrane-associated glucuronosyltransferase (2008), J. Biol. Chem., 283, 25027-25035.
Organisms: Xanthomonas campestris
Protein: gumK (Q8GCH2)
Natural substrates and products: UDP-glucuronate + D-Man-alpha-(1->3)-D-Glc-beta-(1->4)-D-Glc-alpha-1-diphosphopolyisoprenol -> UDP + GlcA-beta-(1->2)-D-Man-alpha-(1->3)-D-Glc-beta-(1->4)-D-Glc-alpha-1-diphosphopolyisoprenol (the enzyme is involved in biosynthesis of xanthan)
Substrates and products: UDP-glucuronate + D-Man-alpha-(1->3)-D-Glc-beta-(1->4)-D-Glc-alpha-1-diphosphopolyisoprenol -> UDP + GlcA-beta-(1->2)-D-Man-alpha-(1->3)-D-Glc-beta-(1->4)-D-Glc-alpha-1-diphosphopolyisoprenol
KM: 0.06 mM for UDP-glucuronate (mutant D207A, pH 8.2, 20°C); 0.061 mM for UDP-glucuronate (mutant E192A, pH 8.2, 20°C); 0.062 mM for UDP-glucuronate (wild-type, pH 8.2, 20°C); 0.063 mM for UDP-glucuronate (mutant D234A, pH 8.2, 20°C); 0.063 mM for UDP-glucuronate (mutant M231A, pH 8.2, 20°C); 0.1 mM for UDP-glucuronate (mutant E272D, pH 8.2, 20°C); 0.125 mM for UDP-glucuronate (mutant E272A, pH 8.2, 20°C); 0.194 mM for D-Man-alpha-(1->3)-D-Glc-beta-(1->4)-D-Glc-alpha-1-diphosphopolyisoprenol (mutant D207A, pH 8.2, 20°C); 0.198 mM for D-Man-alpha-(1->3)-D-Glc-beta-(1->4)-D-Glc-alpha-1-diphosphopolyisoprenol (wild-type, pH 8.2, 20°C); 0.199 mM for D-Man-alpha-(1->3)-D-Glc-beta-(1->4)-D-Glc-alpha-1-diphosphopolyisoprenol (mutant E192A, pH 8.2, 20°C); 0.205 mM for D-Man-alpha-(1->3)-D-Glc-beta-(1->4)-D-Glc-alpha-1-diphosphopolyisoprenol (mutant D234A, pH 8.2, 20°C); 0.21 mM for UDP-glucuronate (mutant Y292A, pH 8.2, 20°C); 0.218 mM for D-Man-alpha-(1->3)-D-Glc-beta-(1->4)-D-Glc-alpha-1-diphosphopolyisoprenol (mutant M231A, pH 8.2, 20°C); 0.246 mM for D-Man-alpha-(1->3)-D-Glc-beta-(1->4)-D-Glc-alpha-1-diphosphopolyisoprenol (mutant Q310A, pH 8.2, 20°C); 0.267 mM for D-Man-alpha-(1->3)-D-Glc-beta-(1->4)-D-Glc-alpha-1-diphosphopolyisoprenol (mutant E272D, pH 8.2, 20°C); 0.274 mM for D-Man-alpha-(1->3)-D-Glc-beta-(1->4)-D-Glc-alpha-1-diphosphopolyisoprenol (mutant Y292A, pH 8.2, 20°C); 0.291 mM for D-Man-alpha-(1->3)-D-Glc-beta-(1->4)-D-Glc-alpha-1-diphosphopolyisoprenol (mutant E272A, pH 8.2, 20°C); 0.39 mM for D-Man-alpha-(1->3)-D-Glc-beta-(1->4)-D-Glc-alpha-1-diphosphopolyisoprenol (mutant K307A, pH 8.2, 20°C); 0.44 mM for UDP-glucuronate (mutant K307A, pH 8.2, 20°C); 1.19 mM for UDP-glucuronate (mutant Q310A, pH 8.2, 20°C)
kcat: 0.0011 s-1 for UDP-glucuronate (mutant K307A, pH 8.2, 20°C); 0.02 s-1 for UDP-glucuronate (mutant Y292A, pH 8.2, 20°C); 0.038 s-1 for UDP-glucuronate (mutant E272A, pH 8.2, 20°C); 0.072 s-1 for UDP-glucuronate (mutant E272D, pH 8.2, 20°C); 0.075 s-1 for UDP-glucuronate (mutant Q310A, pH 8.2, 20°C); 0.084 s-1 for UDP-glucuronate (mutant D207A, pH 8.2, 20°C); 0.087 s-1 for UDP-glucuronate (mutant E192A, pH 8.2, 20°C); 0.087 s-1 for UDP-glucuronate (mutant M231A, pH 8.2, 20°C); 0.087 s-1 for UDP-glucuronate (wild-type, pH 8.2, 20°C); 0.088 s-1 for UDP-glucuronate (mutant D234A, pH 8.2, 20°C)
kcat/KM: 0.0025 mM-1 s-1 for UDP-glucuronate (mutant K307A, pH 8.2, 20°C); 0.063 mM-1 s-1 for UDP-glucuronate (mutant Q310A, pH 8.2, 20°C); 0.095 mM-1 s-1 for UDP-glucuronate (mutant Y292A, pH 8.2, 20°C); 0.304 mM-1 s-1 for UDP-glucuronate (mutant E272A, pH 8.2, 20°C); 0.72 mM-1 s-1 for UDP-glucuronate (mutant E272D, pH 8.2, 20°C); 1.28 mM-1 s-1 for UDP-glucuronate (mutant M231A, pH 8.2, 20°C); 1.4 mM-1 s-1 for UDP-glucuronate (mutant D207A, pH 8.2, 20°C); 1.4 mM-1 s-1 for UDP-glucuronate (mutant D234A, pH 8.2, 20°C); 1.4 mM-1 s-1 for UDP-glucuronate (wild-type, pH 8.2, 20°C); 1.42 mM-1 s-1 for UDP-glucuronate (mutant E192A, pH 8.2, 20°C)
Function: physiological function (the enzyme is involved in biosynthesis of xanthan)
Localisation: membrane
Variants: D157A (mutation in UDP binding site, loss of activity); D157E (mutation in UDP binding site, loss of activity); D157N (mutation in UDP binding site, loss of activity); D207A (mutation in UDP binding site, kcat/Km for UDP-glucuronate is identical to wild-type value); D234A (mutation in UDP binding site, kcat/Km for UDP-glucuronate is identical to wild-type value); E192A (mutation in UDP binding site, kcat/Km for UDP-glucuronate is identical to wild-type value); E272A (mutation in UDP binding site, kcat/KM is 4.6fold lower than wild-type value); E272D (mutation in UDP binding site, kcat/KM is 2fold lower than wild-type value); K307A (mutation in UDP binding site, kcat/KM is 560fold lower than wild-type value); M231A (mutation in UDP binding site, kcat/Km for UDP-glucuronate is similar to wild-type value); Q310A (mutation in UDP binding site, kcat/KM is 22.2fold lower than wild-type value); Y292A (mutation in UDP binding site, kcat/KM is 14.7fold lower than wild-type value)
Crystal structure: hanging drop vapour diffusion method, crystal structure of apo-enzyme at 1.9 A resolution, and of enzyme in complex with UDP, at 2.28 A resolution. Residue Asp157 serves as the general base in the transfer reaction. Residues M231, M273, E272, Y292, M306, K307, and Q310 interact with UDP. Cocrystallisation of GumK or mutant D157A in presence of UDP-glucuronate is not possible
Names used: gumK

Salinas, S.R.; Petruk, A.A.; Brukman, N.G.; Bianco, M.I.; Jacobs, M.; Marti, M.A.; Ielpi, L. Binding of the substrate UDP-glucuronic acid induces conformational changes in the xanthan gum glucuronosyltransferase (2016), Protein Eng. Des. Sel., 29, 197-207.
Organisms: Xanthomonas campestris
Protein: gumK (Q8GCH2)
Substrates and products: GumK undergoes a conformational change upon donor substrate binding, likely bringing the two Rossmann fold domains closer together and triggering a change in the N-terminal domain, with consequent generation of the acceptor substrate binding site; UDP-alpha-D-glucuronate + D-Man-alpha-(1->3)-D-Glc-beta-(1->4)-D-Glc-alpha-1-diphosphoundecaprenol -> UDP + GlcA-beta-(1->2)-D-Man-alpha-(1->3)-D-Glc-beta-(1->4)-D-Glc-alpha-1-diphosphoundecaprenol
Crystal structure: in silico-built models of GumK complexed with UDP-GlcA as well as its analogs UDP-glucose and UDP-galacturonic acid. UDP-GlcA binding to GumK triggers a change in the GumK tertiary structure, affecting N-terminal hydrophobic residues to generate or improve the lipid-derived acceptor substrate site, while UDP-GlcA accommodates the transfer reaction
Names used: gumK